# (GlcNAc)2 (Man)10 (Asn)1
KEGG glycan G10841

[Properties]
Mass: 2027.8 (Asn)
Composition: (GlcNAc)2 (Man)10 (Asn)1

[Pathways]
Various types of N-glycan biosynthesis (map00513)
Metabolic pathways (map01100)

[Cross-references]
CCSD:  8051 35123 44895
GlycomeDB: 9521
JCGGDB: JCGG-STR030839
